MNXR146159: Phosphatidylserine syntase (n-C16:0)

Reaction: CMP + 2 H(+) + Phosphatidylserine (dihexadecanoyl, n-C16:0) = 1,2-dihexadecanoyl-sn-glycero-3-CDP + L-serine
Mass and charge balanced.
Compounds:
- CMP (MNXM1103302; chebi:60377), C9H12N3O8P, charge -2, SMILES NC1=NC(=O)N([C@@H]2O[C@H](COP(=O)([O-])[O-])[C@@H](O)[C@H]2O)C=C1
- H(+) (MNXM1; mnx:PROTON), H, charge 1, SMILES [H+]
- Phosphatidylserine (dihexadecanoyl, n-C16:0) (MNXM734047; biggM:ps160), C38H72NO10P, charge -2, SMILES CCCCCCCCCCCCCCCC(=O)OCC(COP(=O)([O-])OCCNC(=O)[O-])OC(=O)CCCCCCCCCCCCCCC
- 1,2-dihexadecanoyl-sn-glycero-3-CDP (MNXM1363966; chebi:77190), C44H79N3O15P2, charge -2, SMILES CCCCCCCCCCCCCCCC(=O)OC[C@H](COP(=O)([O-])OP(=O)([O-])OC[C@H]1O[C@@H](N2C=CC(N)=NC2=O)[C@H](O)[C@@H]1O)OC(=O)CCCCCCCCCCCCCCC
- L-serine (MNXM737787; chebi:33384), C3H7NO3, charge 0, SMILES [NH3+][C@@H](CO)C(=O)[O-]
EC numbers: 2.7.8.8 (CDP-diacylglycerol--serine O-phosphatidyltransferase)

The same reaction in each source database:
- BiGG PSSA160 (Phosphatidylserine syntase (n-C16:0)): CMP C9H12N3O8P + H+ + Phosphatidylserine (dihexadecanoyl, n-C16:0) = CDP-1,2-dihexadecanoylglycerol + L-Serine
- VMH PSSA160: CDP-1,2-dihexadecanoylglycerol + L-serine => h + CMP + phosphatidylserine (dihexadecanoyl, n-C16:0)
